EC 1.14.19.24: acyl-CoA 11-(E)-desaturase (BRENDA)
Synonyms: (E)-11 myristoyl CoA desaturase, DELTA11 desaturase, DELTA11-desaturase, desaturase, myristoly coenzyme A (E)-11, myristoyl-CoA 11-(E) desaturase, Z/E11 desaturase
MetaCyc pathways: Spodoptera littoralis pheromone biosynthesis

Protein:
- Spodoptera littoralis, Ostrinia nubilalis, Ostrinia scapulalis [Navarro 1997, Pinilla 1999, Fujii 2015]
- C0STP4; Ostrinia latipennis [Fujii 2015]
- Q6A4M5; Choristoneura parallela [Ding 2016]
- Q8ISS3; Choristoneura rosaceana [Ding 2016]
- Q95UJ3 (lightbrown apple moth); Epiphyas postvittana [Foster 1990]
- Q95VE7 (redbanded leafroller moth); Argyrotaenia velutinana [Liu 2002]

Reaction and mechanism:
- an acyl-CoA + 2 ferrocytochrome b5 + O2 + 2 H+ = an (11E)-enoyl-CoA + 2 ferricytochrome b5 + 2 H2O (a single enzyme may be responsible for the formation of both (Z)- and (E)-11-tetradecanoic acids. It is also possible that two mechanistically identical discrete enzymes are involved in each desaturation); Spodoptera littoralis [Pinilla 1999]
- an acyl-CoA + 2 ferrocytochrome b5 + O2 + 2 H+ = an (11E)-enoyl-CoA + 2 ferricytochrome b5 + 2 H2O (reaction involves a first slow, isotope-sensitive C11-H cleavage, with probable formation of an unstable intermediate, followed by a second fast C12-H bond removal); Spodoptera littoralis [Pinilla 1999]

Natural substrates and products:
- (9E)-tetradecenoate + acceptor + O2 + H+ -> (9E,11E)-tetradecadienoate + ?; Epiphyas postvittana [Foster 1990]
- hexadecanoate + acceptor + O2 + H+ -> (11E)-hexadecenoate + ?; Epiphyas postvittana [Foster 1990]
- myristate + 2 ferrocytochrome b5 + O2 + 2 H+ -> (11E)-11-tetradecenoate + 2 ferricytochrome b5 + 2 H2O; Choristoneura parallela [Ding 2016]
- myristate + 2 ferrocytochrome b5 + O2 + 2 H+ -> (Z)-11-tetradecenoate + (E)-11-tetradecenoate + 2 ferricytochrome b5 + 2 H2O; Choristoneura rosaceana [Ding 2016]
- myristoyl-CoA + reduced acceptor + O2 -> (E)-11-tetradecenoyl-CoA + acceptor + 2 H2O (a single enzyme may be responsible for the formation of both (Z)- and (E)-11-tetradecanoic acids. It is also possible that two mechanistically identical discrete enzymes are involved in each desaturation); Spodoptera littoralis [Pinilla 1999]
- myristoyl-CoA + reduced acceptor + O2 -> (E)-11-tetradecenoyl-CoA + acceptor + 2 H2O (enzyme is involved in the biosynthesis of Spodoptera littoralis sex pheromone); Spodoptera littoralis [Navarro 1997, Pinilla 1999]
- tetradecanoate + acceptor + O2 + H+ -> (11E)-tetradecenoate + ?; Epiphyas postvittana [Foster 1990]

Substrates and products:
- structure-function analysis determing the stereochemistry of the product formation; Choristoneura parallela [Ding 2016]
- structure-function analysis determing the stereochemistry of the product formation. Residue E258 in the cytosolic carboxyl terminus of the protein is critical for the Z specific activity of the Choristoneura rosaceana desaturase; Choristoneura rosaceana [Ding 2016]
- the enzyme exhibits no activity with C16 and C18 precursor acids; Argyrotaenia velutinana [Liu 2002]
- the enzyme produces a mixture of (11E)- and (11Z)-enoyl-CoA products; Ostrinia scapulalis, Ostrinia nubilalis [Fujii 2015]
- myristate + 2 ferrocytochrome b5 + O2 + 2 H+ -> (11Z)-tetradecenoate + (11E)-tetradecenoate + 2 ferricytochrome b5 + 2 H2O; Choristoneura rosaceana [Ding 2016]
- myristoyl-CoA + reduced acceptor + O2 -> (E)-11-tetradecenoyl-CoA + acceptor + 2 H2O; Spodoptera littoralis [Navarro 1997]
- tetradecenoyl-CoA + acceptor + O2 + H+ -> (Z)-11-tetradecenoic acid + (E)-11-tetradecenoic acid + ? (product: product ratio of 6:1 (Z:E)); Argyrotaenia velutinana [Liu 2002]

Cofactors:
- cytochrome b5; Choristoneura rosaceana, Choristoneura parallela [Ding 2016]

Function:
- at least three DELTA11-desaturase genes are present in the genome of Ostrinia latipennis, and gene latpg1 is selectively transcribed in the pheromone gland of this moth; Ostrinia latipennis [Fujii 2015]
- the 258E/D residue contributes to the formation of the secondary coordination sphere of the dimetal unit, along with 129D, 133D and 228N, molecular docking study, overview. This residue might be influencing the shape of the reactive cavity and may play an important role in the catalytic property of this desaturase. Residue D258 in the cytosolic carboxyl terminus of the protein is critical for the steroechmistry of activity; Choristoneura parallela [Ding 2016]
- the 258E/D residue contributes to the formation of the secondary coordination sphere of the dimetal unit, along with 129D, 133D and 228N, molecular docking study, overview. This residue might be influencing the shape of the reactive cavity and may play an important role in the catalytic property of this desaturase. Residue E258 in the cytosolic carboxyl terminus of the protein is critical for the steroechmistry of activity; Choristoneura rosaceana [Ding 2016]
- evolution (the enzyme belongs to the fatty acid desaturase type 1 family); Choristoneura rosaceana, Choristoneura parallela [Ding 2016]

Localisation:
- endoplasmic reticulum membrane (topological model of CroD11 desaturase spanning the endoplasmic reticulum membrane); Choristoneura rosaceana, Choristoneura parallela [Ding 2016]
- membrane (bound to); Spodoptera littoralis [Pinilla 1999]

Source tissue:
- fat body; Argyrotaenia velutinana [Liu 2002]
- pheromone gland; Argyrotaenia velutinana, Epiphyas postvittana, Ostrinia scapulalis, Ostrinia nubilalis, Ostrinia latipennis [Liu 2002, Foster 1990, Fujii 2015]

Variants:
- a second non-functional ezi-inserted desaturase gene exists in Ostrinia latipennis, in which an ezi-like element is integrated in intron 1 of gene latpg1. Only the functional latpg1 is expressed in the pheromone gland of Ostrinia latipennis; Ostrinia latipennis [Fujii 2015]
- a second non-functional ezi-inserted desaturase gene exists in Ostrinia nubilalis. The non-functionality of ezi-inserted desaturase genes may not be a direct consequence of the insertion of an ezi- or ezi-like element into the gene; Ostrinia nubilalis [Fujii 2015]
- 16del_E (site-directed mutagenesis, the product E/Z isomer ratio is 33:67); Choristoneura rosaceana [Ding 2016]
- A161G_T163M (site-directed mutagenesis, the product E/Z isomer ratio is 36:64); Choristoneura rosaceana [Ding 2016]
- A88S (site-directed mutagenesis, the product E/Z isomer ratio is 32:68); Choristoneura rosaceana [Ding 2016]
- D258E (site-directed mutagenesis, mutating the aspartic acid into glutamic acid transforms the Choristoneura parallela enzyme into a desaturase with Choristoneura rosaceana-like activity that produces a mixture of (11Z)-tetradecenoate and (11E)-tetradecenoate in a 64:36 E/Z product ratio); Choristoneura parallela [Ding 2016]
- E258D (site-directed mutagenesis, mutating the glutamic acid into aspartic acid transforms the Choristoneura rosaceana enzyme into a desaturase with Choristoneura parallela-like activity that produces an almost pure (11E)-tetradecenoate product); Choristoneura rosaceana [Ding 2016]
- E258D (site-directed mutagenesis, mutating the glutamic acid into aspartic acid transforms the Choristoneura rosaceana enzyme into a desaturase with Choristoneura parallela-like activity that produces an almost pure (11E)-tetradecenoate product, the product E/Z isomer ratio is 86:14); Choristoneura rosaceana [Ding 2016]
- F252L (site-directed mutagenesis, the product E/Z isomer ratio is 33:67); Choristoneura rosaceana [Ding 2016]
- H116N_I118V (site-directed mutagenesis, the product E/Z isomer ratio is 42:58); Choristoneura rosaceana [Ding 2016]
- I103M (site-directed mutagenesis, the product E/Z isomer ratio is 36:64); Choristoneura rosaceana [Ding 2016]
- I174V (site-directed mutagenesis, the product E/Z isomer ratio is 35:65); Choristoneura rosaceana [Ding 2016]
- I65V (site-directed mutagenesis, the product E/Z isomer ratio is 35:65); Choristoneura rosaceana [Ding 2016]
- K286Q (site-directed mutagenesis, the product E/Z isomer ratio is 35:65); Choristoneura rosaceana [Ding 2016]
- K309N (site-directed mutagenesis, the product E/Z isomer ratio is 34:66); Choristoneura rosaceana [Ding 2016]
- L12M (site-directed mutagenesis, the product E/Z isomer ratio is 31:69); Choristoneura rosaceana [Ding 2016]
- L19W (site-directed mutagenesis, the product E/Z isomer ratio is 34:66); Choristoneura rosaceana [Ding 2016]
- L69I (site-directed mutagenesis, the product E/Z isomer ratio is 30:70); Choristoneura rosaceana [Ding 2016]
- M250I_T251A (site-directed mutagenesis, the product E/Z isomer ratio is 35:65); Choristoneura rosaceana [Ding 2016]
- N259S (site-directed mutagenesis, the product E/Z isomer ratio is 31:69); Choristoneura rosaceana [Ding 2016]
- Q33E (site-directed mutagenesis, inactive mutant); Choristoneura rosaceana [Ding 2016]
- S109A (site-directed mutagenesis, inactive mutant); Choristoneura rosaceana [Ding 2016]
- T95A (site-directed mutagenesis, the product E/Z isomer ratio is 35:65); Choristoneura rosaceana [Ding 2016]
- V321I (site-directed mutagenesis, the product E/Z isomer ratio is 35:65); Choristoneura rosaceana [Ding 2016]
- W45G (site-directed mutagenesis, the product E/Z isomer ratio is 31:69); Choristoneura rosaceana [Ding 2016]

Cloning:
- expressed in Saccharomyces cerevisiae strain InvSc1; Argyrotaenia velutinana [Liu 2002]
- recombinant enzyme expression in Saccharomyces cerevisiae double deficient ole1 elo1 strain; Choristoneura rosaceana, Choristoneura parallela [Ding 2016]

Names used:
- cf. EC 1.14.19.5; Ostrinia scapulalis, Ostrinia nubilalis, Choristoneura rosaceana [Fujii 2015, Ding 2016]
- acyl-CoA Z/E11 desaturase (UniProt); Choristoneura rosaceana [Ding 2016]
- CroDELTA11 desaturase; Choristoneura rosaceana, Choristoneura parallela [Ding 2016]
- DELTA11 desaturase; Argyrotaenia velutinana, Choristoneura rosaceana, Choristoneura parallela [Liu 2002, Ding 2016]
- DELTA11-desaturase; Epiphyas postvittana, Ostrinia scapulalis, Ostrinia nubilalis, Ostrinia latipennis [Foster 1990, Fujii 2015]
- EDELTA11; Ostrinia latipennis [Fujii 2015]
- LATPG1; Ostrinia latipennis [Fujii 2015]
- Z/E11 desaturase; Argyrotaenia velutinana [Liu 2002]
- Z/EDELTA11; Ostrinia scapulalis, Ostrinia nubilalis [Fujii 2015]

References:
[Navarro 1997] Navarro, I.; Font, I.; Fabrias, G.; Camps, F. Stereospecificity of the (E)- and (Z)-11 myristoyl CoA desaturases in the Biosynthesis of Spodoptera littoralis sex pheromone (1997), J. Am. Chem. Soc., 119, 11335-11336.
[Pinilla 1999] Pinilla, A.; Camps, F.; Fabrias, G. Cryptoregiochemistry of the delta11-myristoyl-CoA desaturase involved in the biosynthesis of Spodoptera littoralis sex pheromone (1999), Biochemistry, 38, 15272-15277.
[Liu 2002] Liu, W.; Jiao, H.; O'Connor, M.; Roelofs, W.L. Moth desaturase characterized that produces both Z and E isomers of DELTA11-tetradecenoic acids (2002), Insect Biochem. Mol. Biol., 32, 1489-1495.
[Foster 1990] Foster, S.; Roelofs, W. Biosynthesis of a monoene and a conjugated diene sex pheromone component of the lightbrown apple moth by DELTA11 desaturation (1990), Experientia, 46, 269-273.
[Fujii 2015] Fujii, T.; Yasukochi, Y.; Rong, Y.; Matsuo, T.; Ishikawa, Y. Multiple DELTA11-desaturase genes selectively used for sex pheromone biosynthesis are conserved in Ostrinia moth genomes (2015), Insect Biochem. Mol. Biol., 61, 62-68 .
[Ding 2016] Ding, B.J.; Carraher, C.; Loefstedt, C. Sequence variation determining stereochemistry of a DELTA11 desaturase active in moth sex pheromone biosynthesis (2016), Insect Biochem. Mol. Biol., 74, 68-75 .